streptothricin F + acetyl-CoA = N(beta)-acetylstreptothricin F + CoA + H(+)
Rhea reaction RHEA:57000

Left side:
- streptothricin F [streptothricin F(3+)]: CHEBI:60822; formula C19H37N8O8, charge 3; SMILES NC(=O)O[C@@H]1[C@@H](O)[C@@H](NC(=O)C[C@@H]([NH3+])CCC[NH3+])[C@H](/[NH+]=C2\N[C@@H]3[C@H](O)CNC(=O)[C@H]3N2)O[C@@H]1CO
- acetyl-CoA [acetyl-CoA(4−)]: CHEBI:57288; formula C23H34N7O17P3S, charge -4; SMILES CC(=O)SCCNC(=O)CCNC(=O)[C@H](O)C(C)(C)COP(=O)([O-])OP(=O)([O-])OC[C@H]1O[C@@H](n2cnc3c(N)ncnc32)[C@H](O)[C@@H]1OP(=O)([O-])[O-]
Right side:
- N(beta)-acetylstreptothricin F [Nβ-acetylstreptothricin F(2+)]: CHEBI:141394; formula C21H38N8O9, charge 2; SMILES CC(=O)N[C@@H](CCC[NH3+])CC(=O)N[C@@H]1[C@H](O)[C@@H](OC(N)=O)[C@@H](CO)O[C@H]1/[NH+]=C1/N[C@@H]2[C@H](O)CNC(=O)[C@H]2N1
- CoA [coenzyme A(4−)]: CHEBI:57287; formula C21H32N7O16P3S, charge -4; SMILES CC(C)(COP(=O)([O-])OP(=O)([O-])OC[C@H]1O[C@@H](n2cnc3c(N)ncnc32)[C@H](O)[C@@H]1OP(=O)([O-])[O-])[C@@H](O)C(=O)NCCC(=O)NCCS
- H(+) [hydron]: CHEBI:15378; formula H, charge 1; SMILES [H+]
Reaction SMILES (left to right): [H][C@]12N/C(=[NH+]/[C@@H]3O[C@H](CO)[C@H](OC(N)=O)[C@@H](O)[C@H]3NC(=O)C[C@@H]([NH3+])CCC[NH3+])N[C@]1([H])[C@H](O)CNC2=O.CC(=O)SCCNC(=O)CCNC(=O)[C@H](O)C(C)(C)COP(=O)([O-])OP(=O)([O-])OC[C@H]1O[C@@H](N2C=NC3=C2N=CN=C3N)[C@H](O)[C@@H]1OP(=O)([O-])[O-]>>[H][C@]12N/C(=[NH+]\[C@@H]3O[C@H](CO)[C@H](OC(N)=O)[C@@H](O)[C@H]3NC(=O)C[C@H](CCC[NH3+])NC(C)=O)N[C@]1([H])[C@H](O)CNC2=O.CC(C)(COP(=O)([O-])OP(=O)([O-])OC[C@H]1O[C@@H](N2C=NC3=C2N=CN=C3N)[C@H](O)[C@@H]1OP(=O)([O-])[O-])[C@@H](O)C(=O)NCCC(=O)NCCS.[H+]
Status: approved, chemically balanced.
Cross-references: MetaCyc RXN-11752

Enzymes curated in Swiss-Prot (3 proteins, 3 organisms):
- Bacillus subtilis (strain 168): satA, Streptothricin acetyltransferase A (P37506; experimental; PMID:28842538)
- Streptomyces lavendulae: sta, Streptothricin acetyltransferase (P08457; experimental; PMID:3624064)
- Escherichia coli: sat-1, Streptothricin acetyltransferase (P13018; by similarity)

Literature: PMID:28842538, PMID:3624064
